Inositol 3,4,5,6-tetrakisphosphate (cpd02751) in ModelSEED biochemistry

formula C6H8O18P4, charge -8, mass 496.0; SMILES O=P([O-])([O-])O[C@H]1[C@H](OP(=O)([O-])[O-])[C@@H](OP(=O)([O-])[O-])[C@@H](O)[C@@H](O)[C@@H]1OP(=O)([O-])[O-]; InChIKey MRVYFOANPDTYBY-UZAAGFTCSA-F

Synonyms: 1D-myo-inositol 3,4,5,6-tetrakisphosphate; 1D-myo-Inositol 3,4,5,6-tetrakisphosphate; 1D-myo-inositol 3,4,5,6-tetrakisphosphate octaanion; 1L-myo-inositol 1,4,5,6-tetrakis(phosphate); D-myo-inositol (3,4,5,6)-tetrakisphosphate; D-myo-Inositol 3,4,5,6-tetrakisphosphate; I(3,4,5,6)P4; Ins(3,4,5,6)P4

KEGG C04520; MetaCyc CPD-178; ChEBI 57539; BiGG mi3456p

Formed in:
- H2O + Inositol 1,3,4,5,6-pentakisphosphate <=> Phosphate + Inositol 3,4,5,6-tetrakisphosphate (rxn21256, EC 3.1.3.-)
- ATP + 1D-myo-inositol (3,4,6)-trisphosphate <=> ADP + H+ + Inositol 3,4,5,6-tetrakisphosphate (rxn24261)
- Inositol 3,4,5,6-tetrakisphosphate [inside] <=> Inositol 3,4,5,6-tetrakisphosphate [outside] (rxn33369)
- Inositol 1,3,4-trisphosphate + Inositol 1,3,4,5,6-pentakisphosphate <=> Inositol 1,3,4,6-tetrakisphosphate + Inositol 3,4,5,6-tetrakisphosphate (rxn56889)
- Inositol 1,3,4-trisphosphate + Inositol 1,3,4,5,6-pentakisphosphate <=> Inositol 1,3,4,5-tetrakisphosphate + Inositol 3,4,5,6-tetrakisphosphate (rxn56890)
Consumed in:
- ATP + Inositol 3,4,5,6-tetrakisphosphate <=> ADP + H+ + Inositol 1,3,4,5,6-pentakisphosphate (rxn02490, EC 2.7.1.134)